MNXR162337: Thioesterase/ hydrolase for release of des-isoproylpropionic-acid-fluvastatin in hepatocytes

Reaction: 2 S-adenosyl-L-homocysteine + CoA + Des-isoproylpropionic-acid-fluvastatin = 2 S-adenosyl-L-methionine + Des-isoproylpropionic-acid-fluvastatin-CoA + H2O
Not balanced or not checked.
Compounds:
- S-adenosyl-L-homocysteine (MNXM1102167; chebi:57856), C14H20N6O5S, charge 0, SMILES NC1=NC=NC2=C1N=CN2[C@@H]1O[C@H](CSCC[C@H]([NH3+])C(=O)[O-])[C@@H](O)[C@H]1O
- CoA (MNXM727276; chebi:57287), C21H32N7O16P3S, charge -4, SMILES CC(C)(COP(=O)([O-])OP(=O)([O-])OC[C@H]1O[C@@H](N2C=NC3=C2N=CN=C3N)[C@H](O)[C@@H]1OP(=O)([O-])[O-])[C@@H](O)C(=O)NCCC(=O)NCCS
- Des-isoproylpropionic-acid-fluvastatin (MNXM744852; biggM:profvs), C18H16FNNaO2, charge 1, SMILES O=C(O)CCCC1=C(C2=CC=C(F)C=C2)C2=CC=CC=C2N1.[Na+]
- S-adenosyl-L-methionine (MNXM1363767; chebi:59789), C15H23N6O5S, charge 1, SMILES C[S+](CC[C@H]([NH3+])C(=O)[O-])C[C@H]1O[C@@H](N2C=NC3=C2N=CN=C3N)[C@H](O)[C@@H]1O
- Des-isoproylpropionic-acid-fluvastatin-CoA (MNXM744853; biggM:profvscoa)
- H2O (WATER; mnx:WATER), H2O, charge 0, SMILES [H]O[H]

The same reaction in each source database:
- BiGG PROFVShc (Thioesterase/ hydrolase for release of des-isoproylpropionic-acid-fluvastatin in hepatocytes): 2 S-Adenosyl-L-homocysteine + Coenzyme A + 2 H+ + Des-isoproylpropionic-acid-fluvastatin = 2 S-Adenosyl-L-methionine + H2O H2O + Des-isoproylpropionic-acid-fluvastatin-CoA
